A biosynthetic gene cluster
Organism: Aspergillus sp. (NCBI taxon 5065)
Biosynthetic class: NRPS, Type I
Locus: KY781198.1, positions 1-24020
Annotation: completeness unknown, quality questionable, entry retired (GenBank sequence is retracted due to reason:unconfirmed sequence).

Annotated genes
plmA: non-ribosomal peptide synthetase
plmB: GMC oxidoreductase
plmC: GTP cyclohydrolase
plmD: deaminase
plmE: aldehyde dehydrogenase
plmF: FAD-dependent oxidoreductase
plmG: dihydroneopterin aldolase
plmH: SAM-dependent methyltransferase
plmI: SAM-dependent methyltransferase
plmJ: non-ribosomal peptide synthetase
plmK: non-ribosomal peptide synthetase

References: PMID 20401392, doi:10.1039/d3cb00088e

This cluster makes penilumamide A (MIBiG BGC0001734).

Compounds
penilumamide A: C22H24N6O7S, 516.1427 Da; class Linear; moieties pterine-6-carboxylic acid; SMILES COC(=O)C1=CC=CC=C1NC(=O)[C@H](CCS(C)=O)NC(=O)C1=NC2=C(N=C1)N(C)C(=O)N(C)C2=O; structure evidence: NMR [doi:10.1039/d3cb00088e]; database ids npatlas:NPA0513